Equation: 5-methyl-5,6,7,8-tetrahydromethanopterin + oxidized coenzyme F420-(gamma-L-Glu)(n) + H(+) = 5,10-methylenetetrahydromethanopterin + reduced coenzyme F420-(gamma-L-Glu)(n)
Left side:
- 5-methyl-5,6,7,8-tetrahydromethanopterin [5-methyl-5,6,7,8-tetrahydromethanopterin(3−)]: CHEBI:58116; formula C31H44N6O16P, charge -3; SMILES C[C@@H]1Nc2nc(N)[nH]c(=O)c2N(C)[C@H]1[C@@H](C)Nc1ccc(C[C@H](O)[C@H](O)[C@H](O)CO[C@H]2O[C@H](COP(=O)([O-])O[C@@H](CCC(=O)[O-])C(=O)[O-])[C@@H](O)[C@H]2O)cc1
- oxidized coenzyme F420-(gamma-L-Glu)(n): POLYMER:12939; formula C19H19N3O12P(C5H6NO3)n, charge (-3)(-1)n; polymer of CHEBI:133980
- H(+) [hydron]: CHEBI:15378; formula H, charge 1; SMILES [H+]
Right side:
- 5,10-methylenetetrahydromethanopterin [5,10-methylenetetrahydromethanopterin(3−)]: CHEBI:57818; formula C31H42N6O16P, charge -3; SMILES C[C@@H]1Nc2nc(N)[nH]c(=O)c2N2CN(c3ccc(C[C@H](O)[C@H](O)[C@H](O)CO[C@H]4O[C@H](COP(=O)([O-])O[C@@H](CCC(=O)[O-])C(=O)[O-])[C@@H](O)[C@H]4O)cc3)[C@H](C)[C@@H]12
- reduced coenzyme F420-(gamma-L-Glu)(n): POLYMER:14378; formula C19H22N3O12P(C5H6NO3)n, charge (-2)(-1)n; polymer of CHEBI:139511
Status: approved, chemically balanced.

Enzymes curated in Swiss-Prot (9 proteins, 9 organisms):
- Methanopyrus kandleri (strain AV19 / DSM 6324 / JCM 9639 / NBRC 100938): mer (Q8TXY4; experimental; PMID:1953299)
- Methanothermobacter marburgensis (strain ATCC BAA-927 / DSM 2133 / JCM 14651 / NBRC 100331 / OCM 82 / Marburg) (Methanobacterium thermoautotrophicum): mer (Q50744; experimental; PMID:2379499)
- Methanothermobacter thermautotrophicus (strain ATCC 29096 / DSM 1053 / JCM 10044 / NBRC 100330 / Delta H) (Methanobacterium thermoautotrophicum): mer (O27784; experimental; PMID:2298726)
- Archaeoglobus fulgidus (strain ATCC 49558 / DSM 4304 / JCM 9628 / NBRC 100126 / VC-16): mer (O29196; by sequence model)
- Methanocaldococcus jannaschii (strain ATCC 43067 / DSM 2661 / JAL-1 / JCM 10045 / NBRC 100440) (Methanococcus jannaschii): mer (Q58929; by sequence model)
- Methanolobus tindarius: mer (Q9UXP0; by sequence model)
- Methanosarcina acetivorans (strain ATCC 35395 / DSM 2834 / JCM 12185 / C2A): mer (Q8TJP7; by sequence model)
- Methanosarcina barkeri (strain Fusaro / DSM 804): mer (Q46FV4; by sequence model)
- Methanosarcina mazei (strain ATCC BAA-159 / DSM 3647 / Goe1 / Go1 / JCM 11833 / OCM 88) (Methanosarcina frisia): mer (Q8PZ66; by sequence model)

Literature: PMID:2298699, PMID:8319675, PMID:1911853, PMID:2379499, PMID:1953299, PMID:2298726

Enzyme classification: EC 1.5.98.2, 5,10-methylenetetrahydromethanopterin reductase
Gene Ontology function: GO:0018537 coenzyme F420-dependent N5,N10-methenyltetrahydromethanopterin reductase activity
Cross-references: MetaCyc METHELENE-THMPT-OXI-RXN; KEGG R04464
Rhea entry RHEA:21144.
